FADS6 (Homo sapiens): relations recorded in Comparative Toxicogenomics Database

FADS6 is affected by 4,4'-sulfonyldiphenol [PMID 31601247]; Arsenic [PMID 25304211]; N(alpha)-methyl-L-tryptophan [PMID 31054353]; benzo[a]pyrene [PMID 27901495]; butanal [PMID 26079696]; triclosan [PMID 30510588].